Thiamine diphosphate biosynthesis in Staphylococcus aureus (strain bovine RF122 / ET3-1)

Class: Cofactor biosynthesis

Member: Aminopyrimidine aminohydrolase, gene tenA (SAB1978c), UniProt Q2YUL0, EC 3.5.99.2
  4-amino-5-aminomethyl-2-methylpyrimidine + H2O = 4-amino-5-hydroxymethyl-2-methylpyrimidine + NH4(+) [RHEA:31799]
  thiamine + H2O = 5-(2-hydroxyethyl)-4-methylthiazole + 4-amino-5-hydroxymethyl-2-methylpyrimidine + H(+) [RHEA:17509]
  Evidence for the pathway: by similarity
Member: Probable tRNA sulfurtransferase, gene thiI (SAB1574c), UniProt Q2YTF0, EC 2.8.1.4
  [ThiI sulfur-carrier protein]-S-sulfanyl-L-cysteine + a uridine in tRNA + 2 reduced [2Fe-2S]-[ferredoxin] + ATP + H(+) = [ThiI sulfur-carrier protein]-L-cysteine + a 4-thiouridine in tRNA + 2 oxidized [2Fe-2S]-[ferredoxin] + AMP + diphosphate [RHEA:24176]
  [ThiS sulfur-carrier protein]-C-terminal Gly-Gly-AMP + S-sulfanyl-L-cysteinyl-[cysteine desulfurase] + AH2 = [ThiS sulfur-carrier protein]-C-terminal-Gly-aminoethanethioate + L-cysteinyl-[cysteine desulfurase] + A + AMP + 2 H(+) [RHEA:43340]
  Location: Cytoplasm
  Evidence for the pathway: by sequence model

Sub-pathway: 4-methyl-5-(2-phosphoethyl)-thiazole from 5-(2-hydroxyethyl)-4-methylthiazole
Step 1 of 1: Hydroxyethylthiazole kinase, gene thiM (SAB1976c), UniProt Q2YUL1, EC 2.7.1.50
  5-(2-hydroxyethyl)-4-methylthiazole + ATP = 4-methyl-5-(2-phosphooxyethyl)-thiazole + ADP + H(+) [RHEA:24212]
  Cofactors: Mg(2+)
  Function: Catalyzes the phosphorylation of the hydroxyl group of 4-methyl-5-beta-hydroxyethylthiazole (THZ).
  Evidence for the pathway: by sequence model

Sub-pathway: thiamine phosphate from 4-amino-2-methyl-5-diphosphomethylpyrimidine and 4-methyl-5-(2-phosphoethyl)-thiazole
Step 1 of 1: Thiamine-phosphate synthase, gene thiE (SAB1975c), UniProt Q2YUL2, EC 2.5.1.3
  2-[(2R,5Z)-2-carboxy-4-methylthiazol-5(2H)-ylidene]ethyl phosphate + 4-amino-2-methyl-5-(diphosphooxymethyl)pyrimidine + 2 H(+) = thiamine phosphate + CO2 + diphosphate [RHEA:47844]
  2-(2-carboxy-4-methylthiazol-5-yl)ethyl phosphate + 4-amino-2-methyl-5-(diphosphooxymethyl)pyrimidine + 2 H(+) = thiamine phosphate + CO2 + diphosphate [RHEA:47848]
  4-methyl-5-(2-phosphooxyethyl)-thiazole + 4-amino-2-methyl-5-(diphosphooxymethyl)pyrimidine + H(+) = thiamine phosphate + diphosphate [RHEA:22328]
  Cofactors: Mg(2+)
  Evidence for the pathway: by sequence model
